MNXR167358: reaction in the MetaNetX namespace

Reaction: hexadecanoyl-CoA (MNXM1106160) + 1',3'-bis-[1-acyl-sn-glycero-3-phospho]-glycerol (MNXM1621) = 1'-[1-acyl-2-hexadecanoyl-sn-glycero-3-phospho],3'-[1-acyl,2-hydroxy-sn-glycero-3-phospho]-glycerol (MNXM146735) + CoA (MNXM727276)
Mass and charge balanced.

The same reaction in each source database:
- Rhea 37691: 1',3'-bis-[1-acyl-sn-glycero-3-phospho]-glycerol + hexadecanoyl-CoA = 1'-[1-acyl-2-hexadecanoyl-sn-glycero-3-phospho],3'-[1-acyl,2-hydroxy-sn-glycero-3-phospho]-glycerol + CoA
